# MET31 regulon (part 1 of 2)

Organism: Saccharomyces cerevisiae S288c
Source: YEASTRACT+
Targets: 5109 genes: 184 with DNA binding evidence, 5065 with expression evidence, 140 with both
Sign: positive means that the factor raises the gene's expression

Chip-on-chip (direct evidence; Harbison 2004, PMID 15343339). Strain S288c. Condition: YPD medium; mid-log phase. Genes bound (20):
YDR042C, RPL37B, PLM2, SPS2, RMD6, EGD2, MDM31, OPT1, PEX2, SOP4, RPS14B, MET5, IML1, AAT2, YLR179C, SAM1, RPS19A, MET16, NUT2, CYS3

Chip-on-chip (direct evidence; Harbison 2004, PMID 15343339). Strain S288c. Condition: SC medium; mid-log phase. Genes bound (14):
IES5, ZRT1, FZF1, STR3, PDR1, ERG4, ADE3, RIX7, IRC19, SPO75, ORC3, ZRT2, MRPL4, MET2

Chip-on-chip (direct evidence; Workman 2006, PMID 16709784). Strain S288c. Genes bound (4):
MET6, IES5, ADE3, CYS3

EMSA (direct evidence; Cormier 2010, PMID 20392822). Strain in vitro. Condition: E. coli cell extracts expressing polyhistidine-tagged Met31 or not were incubated with equimolar amounts of the indicated 32P-labeled DNA fragments. Genes bound (1):
PDC6

ChIP (direct evidence; Carrillo 2012, PMID 22438580). Strain W303. Condition: 90 min of Met4 induction. Genes bound (1):
MET17

EMSA (direct evidence; Blaiseau 1998, PMID 9799240). Strain S288c. Genes bound (1):
MET28

Chip-on-chip (direct evidence; Lee 2002, PMID 12399584). Strain S288c. Condition: YPD medium; mid-log phase. Genes bound (71):
CDC50, NUS1, RPL35A, YDL109C, RAD59, YDR042C, VMS1, AIM7, YDR131C, SIR4, RSM28, RPL37B, PLM2, SPS2, YEL073C, RMD6, TMA20, YER091C-A, IES5, SCC4, PTR3, STR3, RPL1B, YCH1, ADE3,
MUP3, RPS20, RPL14B, LAM1, LIN1, REC104, EGD2, OPT1, PEX2, SOP4, RPS14B, AIM25, MET5, IML1, APE2, HOT13, MRT4, TFA2, SEN2, RPS31, YLR179C, SAM1, MRPL24, RPL36A, CAF120,
MET2, CHS1, SSN8, LYS9, RPS19A, MET16, NUT2, DEP1, CYS3, YBL029W, HTB2, GAL1, NUP82, BNA3, YAR009C, SNR190, YLR035C-A, SNR56, SNR71, YNCB0007W, YNCJ0019C

ChIP-exo (direct evidence; Rossi 2021, PMID 33692541). Strain BY4741. Condition: YPD medium, 25.C. Genes bound (113):
TEF2, TBS1, APD1, YCR025C, BUD31, GAL3, SNQ2, ENA2, BAP3, HEM12, MET32, CHL4, SWM1, SAM2, API2, SNA2, RMD6, GLY1, IES6, ANP1, UTR5, HYP2, MIT1, ARB1, PHM8,
IES5, MET10, STR3, MND1, SCS3, MET13, PUS2, PYC1, PMA1, BRP1, EFM5, CAX4, MUP1, ERG25, HIP1, TDH3, YCH1, ADE3, YGR210C, ZPR1, YHL037C, MUP3, RPL8A, ENO2, RGI2,
VHR1, MET30, MET28, YAP5, OPT1, PEX2, GSH1, LSB6, TDH2, RPS4A, MNN4, YKL097C, CWP2, FBA1, YKR041W, UTH1, MHT1, MMP1, PDC1, SHM2, REX2, CCW12, YLR179C, SAM1, ILV5,
DIF1, CAR2, PHO84, UFO1, ADI1, BUD22, MET2, DUG3, RPL9B, SUN4, SHR5, MHF1, ADH1, MAM3, RGS2, ATG40, PDR5, ENV9, SRL1, RPS12, ATG41, RPS9A, CIT3, TEF1, DEP1,
CYS3, SSA1, EFB1, SLM4, ECM33, NUP82, BNA3, YCR024C-B, YDR524C-B, YGR035W-A, YIL046W-A, YKL068W-A, YNL277W-A

lacZ - wt vs TF mutant (indirect evidence; Dormer 2000, PMID 10921921). Strain S288c. Condition: 0,1mM Cadmium 2h. Genes positively regulated (1):
GSH1

Western blot - wt vs TF mutant (indirect evidence; Aranda 2004, PMID 15066780). Strain S288c. Condition: 1 g/L acetaldehyde (1H). Genes positively regulated (6):
STR3, MUP3, MET3, MET17, OYE3, MET16

Western blot - wt vs TF mutant (indirect evidence; Aranda 2004, PMID 15066780). Strain S288c. Condition: log-phase growth; 2 % glucose YPD. Genes positively regulated (1):
MET17

 (Srikanth 2005, PMID 15821937). Strain S288c. Genes regulated, sign not stated (1):
OPT1

RT-PCR - wt vs TF mutant (indirect evidence; Su 2008, PMID 18308733). Strain BF264-15D. Condition: met31met32DELTA double deletion mutant vs met31DELTA single mutant SC media 30.C  lacking methionine. Genes positively regulated (3):
MET3, MET17, MET16

Microarray analysis - wt vs TF mutant (indirect evidence; Lee 2010, PMID 19940020). Strain W303 (met4::GAL-MET4 met30DELTA met31DELTA met32DELTA). Condition: Shift from YEP + 2% raffinose to YEP + 2-3% galactose. Genes negatively regulated (5):
SAM2, MET6, MUP1, SAM1, MET17

Microarray analysis - wt vs TF mutant (indirect evidence; Lee 2010, PMID 19940020). Strain W303 (met4::GAL-MET4 met30DELTA met31DELTA met32DELTA). Condition: Shift from YEP + 2% raffinose to YEP + 2-3% galactose. Genes positively regulated (1):
CYS3

Microarray analysis - WT vs TF Deletion (indirect evidence; Reimand 2010, PMID 20385592). Strain BY4741; S288C; R1158. Condition: Standard YPD conditions Dataset ewxtracted from The Longhorn Array Database (LAD). Transcription factor gene deletion. Genes negatively regulated (25):
NPL4, YCR001W, YDL158C, ASM4, SAM2, MET10, YFR035C, ALG2, MUP3, NEO1, VTH2, OPT1, YJU2, SUL2, SEN2, PEX13, STE11, RCH1, CTL1, GCV2, YOR024W, ALE1, CHS3, YDR261W-B, YFL013W-A

RT-PCR - wt vs TF mutant (indirect evidence; Cormier 2010, PMID 20392822). Strain W303. Condition: wt vs DELTAmet31: cells were grown to early log phase in YPD medium and exposed to 0.5 mM Cd2+. Genes positively regulated (1):
PDC6

RT-PCR - wt vs TF mutant (indirect evidence; Cormier 2010, PMID 20392822). Strain W303. Condition: wt vs DELTAmet31DELTAmet32: cells were grown to early log phase in YPD medium and exposed to 0.5 mM Cd2+. Genes positively regulated (1):
PDC6

Northern blot - wt vs TF mutant (indirect evidence; Carrillo 2012, PMID 22438580). Strain W303. Condition: 90 min of Met4 induction. Genes positively regulated (1):
MET28

Microarray analysis - wt vs TF mutant (indirect evidence; Petti 2012, PMID 22696679). Strain S288c. Condition: methionine depletion. Genes negatively regulated (15):
VBA2, CRF1, MET32, AAD16, AGP3, PDC6, SOA1, JLP1, YCT1, GRX8, BDS1, YOL163W, YOL162W, SAM3, URN1

RT-PCR - wt vs. TF double mutant (indirect evidence; Rajakumar 2020, PMID 32648914). Strain W303. Condition: SD medium (0.13mM Met), 30.C, 180 r.p.m, 24h. Genes positively regulated (3):
CHO2, OPI3, DGA1

RT-PCR - wt vs. TF mutant (indirect evidence; Rajakumar 2020, PMID 32648914). Strain W303. Condition: SD medium (0.13mM Met), 30.C, 180 r.p.m, 24h. Genes positively regulated (3):
CHO2, OPI3, DGA1

Northern blot - wt vs TF mutant (indirect evidence; Blaiseau 1997, PMID 9199298). Strain S288c. Condition: medium without metionine for 60min. Genes negatively regulated (3):
MET3, MET14, MET17

Microarray analysis - wt vs TF overexpression (indirect evidence; Chua 2006, PMID 16880382). Condition: Cells grown in selective medium supplemented with 2% raffinose before induction with 2% galactose for 3 h. Genes positively regulated (107):
SEO1, PHO3, YSW1, REI1, CHK1, PHO89, SPS22, FRM2, SAT4, HSP30, FMP45, YDL114W, MRH1, FOB1, UME6, HSP31, STL1, SIT1, GLC3, AFG3, YAT2, PHM8, SSA4, SPI1, AGX1,
HSP12, YFH7, DCV1, PRE4, GPG1, OLE1, ECL1, RTC3, RIX1, OM45, DAL4, YIR042C, POL32, JEN1, DHR2, FBA1, AQY2, RNP1, SDH2, PAU17, SPO75, IDP2, TFS1, FRE1, CDC123,
YLR297W, ACO1, CDA1, YLR460C, YML083C, SPO20, LDO45, SIP18, GTO3, TMA23, ADH2, HXT14, DUG3, YGP1, YNL134C, KRE33, TOP2, ATO2, MRPS12, BIO4, YNR071C, GAS4, HRP1, MCH4, GAS5,
TSR4, RGS2, YOR186W, YOR238W, ISW2, SNU66, NOP58, FDH1, HSP82, NSL1, PRM3, MF(ALPHA)1, OYE3, SSE1, EEB1, SSU1, ISM1, MET31, LEC1, MRD1, QCR2, AQY1, LDS1, SSA1, PHO11,
BNA4, ECM13, SHE1, YBL029W, TIP1, HSP26, YPL276W

Microarray analysis - wt vs TF overexpression (indirect evidence; Chua 2006, PMID 16880382). Condition: Cells grown in selective medium supplemented with 2% raffinose before induction with 2% galactose for 3 h. Genes negatively regulated (134):
YBR090C, PTC4, OPY1, APD1, CNS1, MET8, ALG7, SSH1, SGF29, YCL002C, CIT2, HTL1, SLM5, YCR043C, PER1, BUD23, SED4, ERS1, HO, UGX2, GET3, PSA1, RCR2, RAD57, GAL3,
HEM13, RPC11, BAP3, TPI1, RLI1, UBC13, DNF2, COX20, ESF1, XRS2, YDR476C, SNF1, DLD3, PRB1, URA3, MXR1, VHR2, DOT6, IES5, SHO1, YER138W-A, OXA1, BMH1, BOL2, PYC1,
CWH41, MUP1, VHT1, DBF2, ASK10, CHO2, YHB1, ENO1, GND2, MSR1, BIG1, ERP5, EPT1, SPO16, RPN10, ESL1, SER33, SPO22, MMF1, BAR1, BET1, VPS35, INO1, SPC1, REC107,
VPS55, YJR115W, OAR1, PHD1, FPT1, YKR018C, PTR2, MMP1, PML1, PSR2, NFG1, TRX1, YLR046C, RAX2, ALT1, NYV1, YPS1, RKM5, CSC1, PIG1, TMA10, PHO84, CUE4, YML018C, MSN2,
PGM2, PRE5, KRE1, TOS6, ZWF1, CNM67, YNL190W, SWT21, NCE103, NDJ1, RFC4, TRM10, TAT2, GLO4, CIM1, TOA1, MRM1, HUA2, SAM3, ALG5, SUR1, LCL1, LGE1, KTR6, SWI1,
AXL1, SMX3, CLN3, YAL037W, CYS3, RFS1, MUM2, PRY1, YJL068C

Microarray analysis - wt vs TF mutant (indirect evidence; Moxley 2009, PMID 19346491). Strain BY4741. Condition: YNB media. Genes positively regulated (2583):
PAU8, TDA8, FLO9, NHP6B, YBR090C, TIM12, PHO3, PHO5, PBY1, VPS15, MMS4, FES1, EXO84, SIF2, IML3, AIM3, CMD1, RAD16, LYS2, YBR116C, CBP6, PTC4, TPS1, VMA2, OPY1,
AGP2, CKS1, MEC1, IRA1, ARA1, TBS1, APD1, SPP381, RIB7, CNS1, SLI15, ICS2, TOS1, UBS1, TYR1, POP7, SSE2, UMP1, ECM31, EHT1, SMP1, YPC1, NTC20, AIM4, MSI1,
KTR4, LDH1, KTR3, YBR206W, FTH1, YBR209W, ERV15, AME1, NGR1, MET8, SDS24, HPC2, YBP1, PYC2, PDB1, PCS60, MCX1, ROT2, OM14, YBR232C, PBP2, ERT1, ALG7, RRT2, SPO23,
RIB5, SHG1, YBR259W, RGD1, MIC12, YPT10, TSC10, REI1, MRPL37, SDH8, BIT2, HSM3, CHK1, RIF1, PPS1, DUG2, MRPL27, YBR284W, YBR287W, SNF5, CTP1, VBA2, MAL31, PAU24, COS2,
VBA3, YCL068C, CHA1, VAC17, PEX34, PBN1, LRE1, APA1, EMC1, MGR1, YCL042W, GLK1, GRX1, LSB5, MXR2, HIS4, FUS1, AGP1, BUD3, ILV6, STP22, LDB16, YCL002C, YCL001W-A, CIT2,
SAT4, ADY2, ADP1, PGK1, POL4, CWH43, SRD1, YCR018C-A, MAK32, MAK31, HSP30, YCR023C, PMP1, FEN2, RIM1, SYP1, RBK1, PHO87, MATALPHA1, PER1, YCR049C, THR4, CTR86, TAH1, TVS1,
HCM1, RAD18, SED4, ATG15, CPR4, SOL2, ERS1, PAT1, PTC6, SRB8, AHC2, TUP1, CSM1, YCR087C-A, ABP1, FIG2, KIN82, CDC39, HMRA1, YCR099C, YCR101C, PAU3, COS7, MPH2, SOR2,
THI13, YDL241W, ADY3, GUD1, AIM6, MFG1, OST4, BRE4, PTP1, SSB1, WHI4, CDC13, DTD1, GDH2, SHR3, YDL211C, NHP2, YCX1, RTN2, ACK1, MGT1, YDL199C, SEC31, RPL35A, RPL41A,
AIT1, DLD2, PAR32, UGA3, SFA1, CDC9, YDL163W, DHH1, STE7, MSH5, YDL152W, ATG9, COP1, CCT4, CRD1, RPO21, RPL41B, YDL129W, VCX1, HNT1, YDL124W, YDL118W, CYK3, NUP84, IWR1,
ATG20, TRM3, TMA17, DUN1, YDL096C, YDL094C, PMT5, UBX3, RAM1, ASM4, LUC7, YDL086W, THI3, VAM6, YET3, COX9, IDP1, UBC9, USO1, YDL057W, MCH1, SLC1, YDL050C, STP4, SIT4,
NPC2, MRP10, YDL041W, GPR1, SLM3, YDL032W, PRP9, MPS1, MRX9, YDL026W, RTK1, YDL023C, GPD1, GPM2, RPN4, OSH2, CDC7, YDL009C, APC11, ATP16, RCR2, MAF1, TRP1, SNQ2, RPL4B,
DAD1, KCS1, MLG1, ATG31, REG1, PST2, LYS14, YDR034C-A, CPP3, ENA5, ENA1, HEM13, TPI1, TGL2, AIM7, RPS13, RTR2, IPT1, TPS2, SED1, VTC5, YDR095C, GIS1, BMH2, TRS85,
PDS1, YDR114C, MRX14, MRPL1, APC4, KIN1, SAC6, MRX16, YDR133C, YCF1, VPS61, SAN1, MKC7, ENT5, YDR154C, STB3, SEC7, HSP42, UBC1, SDH4, NVJ3, CDC1, YDR187C, SLY1, RKM2,
VPS64, RAV2, MSC2, EBS1, YDR209C, GCD6, TCP1, UPC2, AHA1, YDR222W, HTB1, ADK1, SIR4, PCF11, COX20, RTN1, PRP42, FMN1, YDR239C, SNU56, BUD26, AMD2, PRP28, PEX5, TRS23,
VHS1, YDR249C, CHL4, RMD5, CTA1, HSP78, EXG2, CIA1, CCC2, DON1, YDR274C, TLD1, RNH202, RRP45, DPP1, MGP12, HRQ1, SSD1, HDA2, SUR2, ATP5, CFT1, RSC3, CPR5, HNT2,
PFU1, PMT7, GIC2, TFB1, RAD34, IPK1, HIM1, YFT2, SWA2, YCG1, YSP2, YDR327W, SKP1, UBX5, IRC3, MSN5, MRX8, YDR338C, YPS7, ATP22, YPQ2, TRP4, GGA1, BCP1, TFC6,
MOR1, YPR1, DXO1, CTS2, FRQ1, ARH1, LSM6, RGA2, CIN10, RVS167, IAT4, SPT3, RPT3, NCB2, URH1, YDR401W, RPB7, MRP20, ADE8, SIZ1, STE14, DFM1, ARO80, SIP1, CAD1,
DYN2, SNX41, BNA7, CYM1, YDR433W, PPM1, PPZ2, GPI19, THI74, APT2, YDR444W, ECM11, YHP1, TSA2, YDR455C, NHX1, HEH2, TFB3, MFA1, MRPL28, YDR467C, TRS31, PRP3, YDR474C, JIP4,
YDR476C, PEX29, DIG2, PHO8, KRE2, VPS52, RIB3, SLD5, MZM1, LPP1, PSP1, GMC1, SMT3, SDH7, EMI1, GRX2, EMI2, GRH1, EUG1, FPR2, SPS2, AGE1, API2, SNA2, RBA50,
HLR1, QCR7, APA2, HSP31, FIT1, YDR535C, YDR537C, PAD1, FDC1, YDR541C, PAU10, YDR543C, YDR544C, YRF1-1, YEL077C, YEL074W, HPA3, AVT2, NPR2, PRB1, SOM1, PCM1, POL5, MAK10, AFG1,
FRD1, GTA1, UTR2, CYC7, SPF1, YEL023C, NPP2, YEL014C, VAC8, UBC8, MIT1, VAB2, WBP1, IRC22, MNN1, FMP52, YER010C, TIR1, PRP22, FAA2, AFG3, ISC1, SBH2, GPA2, RPN3,
PRO3, GCD11, FIR1, ZRG8, EDC2, PHM8, YEN1, MXR1, ISD11, PIC2, CEM1, VHR2, RRT13, RGI1, MOT2, ARG56, RNR1, VTC1, PTP3, YER076C, ICP55, YER079W, AIM9, SER3, GET2,
DOT6, PTC2, MET6, TSC11, PUP3, SHC1, PRS2, UBC6, RPS8B, TMN3, SHO1, AVT6, SCS2, YER121W, VFA1, RPS26B, PMD1, YER138W-A, RTR1, COX15, DDI1, UBP5, SPI1, UBP3, YER152C,
PET122, OXA1, BEM2, COG3, GCG1, CHD1, DNF1, BCK2, BRR2, PDA1, ISC10, FMP10, TOG1, YRF1-2, YFL063W, COS4, SNZ3, THI5, AAD6, ALR2, EMP47, RGD2, LAM5, TUB2, RPO41,
MOB2, MIL1, RIM15, GYP8, BST1, EPL1, GAT1, PAU5, YFL019C, SMX2, GNA1, MDJ1, HXT10, WWM1, VTC2, NIC96, YFR006W, FAR7, GCN20, IGD1, YFR018C, FAB1, ATG18, ROG3, ULI1,
ECO1, CDC14, SMC2, RRT5, QCR6, IRC5, OSW7, SAP155, KEG1, IRC6, DUG1, MRX20, CNN1, RMD8, PRE4, RET2, HXK1, PAU11, MNT2, HXK2, HFM1, RMR1, PDE1, BRR6, GUS1,
ANK1, KAP114, DOC1, MTO1, OST5, MTC3, SDT1, COG1, EDC1, BOL2, YGL218W, KIP3, MIG2, SIP2, SPT16, POX1, YGL204C, MCM6, YIP4, DSD1, GCN1, HOS2, YGL193C, CDC55, YGL188C,
YGL185C, STR3, MPT5, YGL177W, SAE2, PMR1, CUP2, SUT1, YIP5, RCK1, LYS5, PEX14, YGL152C, NUT1, GPI10, HUL5, YGL140C, SEC27, MRM2, CEG1, GPG1, CDC20, SNF4, YGL114W, SLD3,
CUE3, YGL108C, VPS73, YGK1, SEH1, SRM1, TOS8, PAN2, NUP145, NBP35, LIF1, YGL088W, MMS2, MAD1, GUP1, SCY1, MNP1, SGF73, ALG2, MRH4, DUO1, YBP2, PKP2, GEP7, ALG13,
HEM2, YGL039W, OCH1, PNC1, VIR1, MIG1, YGL034C, AGA2, RPL24A, TRP5, ALK1, CKB1, ATE1, KAP122, MPO1, PMA1, COG7, RPN14, SWC4, PEX31, STF2, SEC9, MCY1, EAT1, MTL1,
YGR025W, MSP1, GSC2, ACB1, ORM1, YGR039W, NQM1, YGR050C, FMP48, MCO32, YGR054W, MUP1, RSC1, PEF1, SPR3, VHT1, YGR067C, YGR069W, YGR073C, PEX8, PAC10, TWF1, TOM20, PIL1, CTT1,
PRP31, DBF2, DRN1, TEL2, PCP1, SRB5, MEP1, YGR122W, YGR122C-A, YGR126W, YGR127W, YGR130C, PHB1, CAF130, LSB1, YGR137W, TPO2, BTN2, ECL1, GPC1, GTO1, CYS4, PTI1, CHO2, YGR160W,
RTS3, TIF4631, MRPS35, CLC1, PSD2, YIP1, RBG2, YGR176W, TIM13, YGR182C, UBR1, TYS1, BUB1, CRH1, XKS1, FYV8, YPP1, PMT6, YCH1, ADE3, MVB12, YGR210C, CRM1, TOS2, PET54,
HSV2, DIE2, NAS6, PHO81, KEL2, PEX21, YAP1802, MPC3, CPD1, SOL4, RIE1, COQ6, MTM1, YGR259C, APL6, BUD32, SAY1, HUA1, YTA7, SLH1, YGR273C, TAF1, CWC22, YOR1, BGL2,
ZUO1, IMA1, MAL11, MAL12, PAU12, COS6, YHL050C, COS8, PAU13, YHL042W, EFM1, CBP2, MUP3, SBP1, RPL8A, GUT1, GOS1, ECM29, WSC4, RIM4, AIM17, APM2, MCO14, YHL012W, SHU1,
MRP4, HSE1, LEU5, TIM10, STP2, ERG11, SOD2, TDA3, ARD1, SPO13, YSC84, ECM12, YHR022C, MAS2, THR1, RPN1, DAP2, SLT2, RRM3, YHR033W, PIH1, PUT2, SRB2, NCP1, DDE1,
FSH1, YHR049C-A, SMF2, YHR054C, RSC30, MED6, GIC1, PAN5, PPE1, PTC7, SAE3, KSP1, SAM35, RTC3, HXT5, SFB3, TRA1, GRE3, CTM1, YHR112C, APE4, SET1, LSM12, CIA2, EPT1,
NDT80, ARP1, YHR130C, YHR131C, ECM14, YHR138C, SPS100, YHR140W, RPL42B, CHS7, DSE2, PEX28, RTT107, KEL1, YAP1801, SOL3, DNA2, CDC23, ATG7, SPC97, FMO1, YHR180W, RGD3, GND1, SSP1,
PTH1, CTF8, MDM31, NVJ1, AIM18, AIM46, SMN1, MNL1, SCH9, SKN7, BAT1, FLO5, YHR212C, YHR213W, YHR214W-A, PHO12, YHR217C, YHR219W, YIL177C, PAU14, YIL175W, CSS1, SDL1, POT1, AIM20,
UBP7, RRD1, ESL1, MCM10, MLP2, RPL40A, ATG32, PAN6, CCT2, AXL2, REV7, TMA108, VHS2, RPL16A, TAO3, MET18, AYR1, POG1, RPI1, RHO3, POR2, SDP1, COX5B, PFK26, MOB1,
SLM1, XBP1, SGA1, FYV10, PRK1, YIL089W, AIM19, YIL086C, SER33, SPO22, MAM33, YIL067C, ARC15, YIL059C, RGI2, VHR1, YIL055C, YIL054W, MMF1, PCL7, DFG10, NEO1, PIG2, CBR1, PKP1,
GVP36, APQ12, TED1, CST6, CKA1, CAP2, BCY1, SSM4, ATG45, VID28, SNL1, YIL014C-A, MNT3, PDR11, YIA6, CFD1, YIL001W, MPH1, IST3, PAN1, STS1, RPR2, YIR016W, MET28, YAP5,
YIR020C, SEC11, DAL81, INA22, DAL1, DAL4, DAL2, LYS1, NRE1, IRC24, GTT1, PAU15, PAU1, VTH2, IMA4, YJL218W, OPT1, YJL211C, PEX2, YJL206C, NCE101, PRP21, ECM25, MBB1, ELO1,
CDC6, MNN5, RBH1, ATP12, RPL17B, SWI3, YJL175W, KRE9, CPS1, ASG7, QCR8, HAL5, TPK1, JJJ2, HSP150, FBP26, SNA3, YJL150W, DAS1, SMT1, IDS2, ROQ1, TIM17, IRC9, YAK1,
GLG2, RPS21B, LCB3, YJL132W, AIM23, NIT2, LSM1, ASF1, SET4, CHS6, BCK1, RNR2, RRN7, PET130, BBC1, MPS3, TPH3, CCT3, MAD3, YJL007C, CYR1, COX16, OST1, AVT1, SAG1,
APL1, POL31, MET3, PEX39, GPI14, TMA22, YJR015W, TES1, REC107, YJR023C, RBH2, GEA1, CPR7, RAV1, PET191, RAD26, MLO127, NUP85, VPS55, SSC1, TAH11, ANB1, CYC1, UTR1, OSM1,
RAD7, KCH1, CDC8, PTK2, CBF1, MNN14, NTA1, ARP3, TOR1, LIA1, YJR071W, CDC11, MIR1, YJR079W, ACF4, TMH11, STE18, YJR087W, GRR1, JSN1, IME1, YJR096W, YJR098C, YUH1, AIM25,
URA8, LIH1, ABM1, PXP2, YJR115W, TDA4, STE24, DMO1, IBA57, YJR124C, ENT3, EFM3, MNS1, XPT1, TTI2, MET5, HOM6, PMT4, MGM101, RPS4A, YJR149W, PGU1, YJR154W, YJR157W, SOR1,
YKL225W, PAU16, JEN1, OXP1, EMC3, ADD66, EAP1, TOR2, YKL202W, PTK1, PEX1, SDS22, ASH1, FAS1, PRS1, COY1, YKL177W, LST4, ZRT3, SNU114, NNK1, MRPL38, MCD4, PIR3, YKL162C-A,
YKL162C, KDX1, ELF1, APE2, SRP102, YKL153W, GPM1, DBR1, MRP8, TGL1, CMC1, YKL136W, APL2, SHE2, MYO3, PGM1, YPK1, SSH4, YKL123W, DGR2, OAC1, YKL115C, APN1, RAD27, ABF1,
YKL111C, HAP4, APE1, YKL102C, HSL1, YPF1, MTC2, YKL097C, CWP2, CWP1, YKL091C, MIF2, CAB3, MDH1, HOT13, VMA5, PSG1, LHS1, STB6, OSI1, YKL070W, YNK1, YKL066W, MNR2, MSN4,
OAR1, DEF1, MDM35, SFK1, ELM1, ANR2, PRI2, MMO1, PHD1, SPC42, NFU1, PTM1, RGT1, UGP1, TUL1, TTI1, IXR1, SKA1, CDC16, RAM2, PUT3, URB1, ARC19, PRP40, LAC1,
OSH6, ECM9, MRPL13, MEH1, RSC4, TOF2, NTR2, GCN3, SAP190, DAL80, KAE1, UTH1, YKR045C, PLN1, YKR047W, FMP46, MRS4, YSR3, RPS21A, TFA2, CCP1, MET1, AIM29, MSA2, TRZ1,
HBS1, TVP38, TGL4, PXL1, SRL3, PTR2, RPL40B, ESL2, SIR1, GEX2, YLL067C, PAU18, MMP1, HSU1, YLL056C, YLL053C, FRE6, RNP1, SDH2, VPS13, ENT4, GRC3, YLL032C, GPI13, FRA1,
ISA1, HSP104, PAU17, SSA2, POM33, HIF1, YLL020C, BPT1, PSR1, COX17, LMO1, ORC3, SFI1, RTT109, DNM1, YLR001C, SSK1, LOT6, GAT3, POM34, PSR2, IRC25, UBR2, AAT2, SMF3,
PAU23, COX12, RIC1, AFB1, NFG1, TRX1, STU2, YLR046C, FRE8, RPS0B, EMA19, NRS1, SPT8, ERG3, MNL2, SHM2, REX2, PER33, FYV7, XYL2, LAM6, RPL10, YLR076C, RAX2, ARP6,
CSF1, GAA1, SUL2, NYV1, CDC45, REA1, YLR108C, AHP1, YLR111W, HOG1, CFT2, CLF1, TML25, YPS3, YLR123C, YLR124W, YLR125W, APC2, DCN1, ZRT2, ACE2, CKI1, SLX4, RKM5, NHA1,
YLR140W, PUT1, DPH6, ACF2, SPE4, PEP3, GID11, PCD1, RNH203, ASP3-1, YLR156W, ASP3-2, ASP3-3, YLR159W, ASP3-4, YLR161W, MAS1, SEC10, APS1, YLR171W, DPH5, TAG1, IDP2, RFX1, YLR177W,
TFS1, YLR179C, SAM1, SWI6, TOS4, UPS1, NMT1, YLR202C, MSS51, QRI5, HRD3, PNP1, TUB4, CRR1, FRE1, CDC123, UCC1, ECM22, CDC42, YLR230W, BNA5, FAR10, LIP2, VPS34, CSC1,
ARV1, MAP1, IRC20, SYM1, YLR252W, NDL1, YLR255C, HAP1, YLR257W, GSY2, RED1, RPS28B, PDR8, SEC22, YCS4, PIG1, SMD2, YLR280C, PUT7, NNT1, CTS1, RPS30A, MEC3, COQ11, GSP1,
YLR294C, ATP14, YLR296W, YLR297W, YHC1, ECM38, MET17, ACO1, STT4, UBC12, YLR311C, ATG39, NKP2, TAD3, YLR317W, BUD6, MMS22, VPS65, YLR326W, TMA10, NMA1, MID2, SGD1, VRP1, YLR339C,
SPO77, GAS2, YLR345W, CIS1, YLR349W, ORM2, NIT3, LUG1, TAL1, ILV5, ATG33, RSC2, YLR358C, VPS38, STE11, GRX8, YLR365W, YLR366W, MDM30, ARC18, VID22, YLR374C, STP3, FBP1, SEC61,
YLR379W, CSR1, CTF3, SMC6, VAC14, REH1, RPS29A, CCW14, ART10, COX8, SKI2, YLR400W, SEI1, DUS4, BLS1, VIP1, CTR3, BER1, PUN1, CDC73, URA4, RPN13, ATG17, TUS1, TDA5,
CRN1, ECM30, CAR2, MRPL4, SEC39, NGK1, VMA6, SST2, RIF2, YLR456W, GAB1, PAU4, YLR463C, YLR464W, YLR465C, YRF1-4, YRF1-5, YML133C, COS3, ERO1, COX14, RSC9, PGA3, YML119W, NAB6,
TAF8, CTK3, ZDS2, PML39, SEC65, CAC2, CUE4, TSL1, ARG81, RAD10, GIM5, RPM2, ALO1, YML084W, ATP18, CFF1, BET5, WAR1, HMG1, RPL6A, TCB3, COG8, MFT1, PIF1, NTE1,
CMP2, CYB2, YML053C, SUR7, GAL80, AIM32, RSE1, GSF2, PRM6, CAT2, AMD1, RAD52, NDC1, RCF1, TSA1, YML6, RPS17A, OST6, TRM9, RAD33, SPT5, MRPL39, GIS4, TRM12, YML003W,
YPT7, CDC5, MVP1, YMR007W, PLB1, ADI1, HXT2, SEC59, ERG5, PEX9, STB4, UBC7, MSS1, MRPL3, PEX12, YMR027W, RSF1, EIS1, YMR031W-A, HOF1, RCH1, IMP2, MIH1, MSN2, CCS1,
YET2, ARA2, YMR046W-A, NUP116, ERB1, FAR3, YMR052C-A, STB2, STV1, BUB2, AAC1, YMR057C, SEN15, SAM37, RNA14, KAR5, MOT3, RCO1, YMR075C-A, PDS5, CTF18, ISF1, ADH3, YMR084W, YMR085W,
SEG1, PDL32, VBA1, YTA12, YMR090W, SNO1, MTG1, ATP25, YMR099C, LAF1, YMR103C, PGM2, MYO5, HFD1, EUC1, SPC24, SHH3, ASI1, YMR119W-A, ADE17, RPL15B, SAS2, DPI35, JLP2, ERG29,
YMR135W-A, GAT2, PSO2, RIM11, SIP5, YMR141C, NDE1, LDO16, SWP1, IMP1, RIM13, AIM36, MRPS8, CVM1, HLJ1, DNF3, ALD3, ALD2, EAR1, DDR48, YMR173W-A, PAI3, FPY1, SPT21, CTL1,
YMR181C, SSO2, ADD37, HSC82, GYL1, ICY1, YMR196W, CLN1, ERG2, INP1, PFK2, HFA1, ERG12, MGL2, SCJ1, GAS3, TRS130, FSH2, MRPL44, ORA1, MTF1, PEP5, TAF9, CUS1, RPL20A,
ZRC1, COA6, FAA4, RKR1, GAD1, HOR7, MLO1, YMR253C, PET111, ROY1, YMR262W, PPA2, URA10, SCS7, RCE1, BUL1, AEP2, RIT1, YMR290W-A, TDA1, JNM1, YMR294W-A, PRC1, LIP1, ATM1,
YME2, UBP15, YMR304C-A, PSE1, UPA2, YMR315W, DIA1, YMR316C-B, YMR317W, ADH6, YMR320W, SNO4, ERR3, PAU19, YRF1-6, YNL338W, YNL337W, THI12, RPD3, PEX6, EGT2, ABH1, PFS2, DAL82, SKP2,
STB1, MCK1, BXI1, YPT11, YNL303W, TOS6, CLA4, PCL1, CAF40, SEC21, HCH1, ERG24, PRM1, MET2, BOR1, GOR1, ALP1, IST1, YIF1, ORC5, LTO1, DSL1, SIP3, NRD1, SLA2,
ATG2, NAR1, YTP1, YNL235C, ELA1, YNL228W, CNM67, SQS1, SSU72, RAP1, PEX17, VID27, RIO2, YNL203C, SPS19, NNR1, GCR2, YNL198C, SLZ1, YNL195C, YNL194C, YNL193W, DUG3, YNL190W, SRP1,
NPR1, YNL179C, PSD1, FMP41, ASI2, YCK2, YNL150W, LSM7, YNL146W, MFA2, MPF1, MEP2, YNL140C, THO2, SRV2, NAM9, EAF7, YNL134C, KRE33, TOM22, CPT1, SPC98, ESBP6, NMA111, NCS2,
DMA2, YNL115C, YNL114C, AVT4, MIC27, OCA1, PHO23, APP1, YNL092W, NST1, SNN1, MKT1, END3, SAL1, PMS1, EOS1, NIS1, APJ1, MKS1, MLF3, MSK1, RNH201, LAT1, TOM7, SUN4,
POR1, MSG5, SFB2, ALG11, SLM2, LAP2, YIP3, YNL043C, IDH1, KTR5, SSN8, ARK1, YNL019C, PBI2, YNL011C, PYP1, SIS1, LST8, RLP7, CIT1, ATO2, VPS27, PHO91, YNR014W, YNR025C,
SEC12, ALG12, SSK2, PPG1, SOL1, MRPS12, MRX15, COQ2, AGA1, PET494, YNR048W, MSO1, POP2, BIO5, YNR061C, YNR068C, BSC5, YNR071C, MAN2, PAU6, PAU20, CSS3, IMA2, HPF1, ZPS1,

Systematic name: YPL038W
Product: Met31p
